tgfbr3 (ZFIN:ZDB-GENE-120215-125)
GO-CAM causal activity model. Organism: Danio rerio.

Annotated activities:
- tgfbr3 acts causally upstream of or within somite development [mutant phenotype: PMID 26174808]
- tgfbr3 acts causally upstream of or within sprouting angiogenesis [mutant phenotype: PMID 26174808]